MNXR178605: RXNQT-4237.c

Reaction: H(+) (MNXM1) + hexacosanal (MNXM56322) = pentacosane (MNXM725162) + carbon monoxide(1+) (MNXM726638)
Mass and charge balanced.
Compounds:
- H(+) (MNXM1; mnx:PROTON), H, charge 1, SMILES [H+]
- hexacosanal (MNXM56322; chebi:78439), C26H52O, charge 0, SMILES CCCCCCCCCCCCCCCCCCCCCCCCCC=O
- pentacosane (MNXM725162; chebi:32938), C25H52, charge 0, SMILES CCCCCCCCCCCCCCCCCCCCCCCCC
- carbon monoxide(1+) (MNXM726638; chebi:58072), CHO, charge 1, SMILES [H]C#[O+]

The same reaction in each source database:
- ModelSEED rxn28932 (RXNQT-4237.c): H+ + hexacosanal = CO + n-pentacosane
